Linoleic Acid
Sus scrofa, Comparative Toxicogenomics Database, MeSH D019787

Linoleic Acid results in increased activity of protein:
- ANXA5, CASP3 (PMID 10617950)
- PPARG (PMID 15051824)
- RELA (PMID 14519784)

Linoleic Acid results in increased expression of mRNA:
- IL6, VCAM1 (PMID 15051824)
- PTGS2 (PMID 18155686)

Linoleic Acid results in increased expression of protein:
- IL6 (PMID 14519784)

Interactions in context:
- Linoleic Acid promotes the reaction [TNF protein results in increased activity of ANXA5 protein] (PMID 10617950)
- N,N,N',N'-tetrakis(2-pyridylmethyl)ethylenediamine promotes the reaction [Linoleic Acid promotes the reaction [TNF protein results in increased activity of ANXA5 protein]] (PMID 10617950)
- N,N,N',N'-tetrakis(2-pyridylmethyl)ethylenediamine promotes the reaction [TNF protein promotes the reaction [Linoleic Acid results in increased activity of ANXA5 protein]] (PMID 10617950)
- TNF protein promotes the reaction [Linoleic Acid results in increased activity of ANXA5 protein] (PMID 10617950)
- Zinc Acetate inhibits the reaction [N,N,N',N'-tetrakis(2-pyridylmethyl)ethylenediamine promotes the reaction [Linoleic Acid promotes the reaction [TNF protein results in increased activity of ANXA5 protein]]] (PMID 10617950)
- Zinc Acetate inhibits the reaction [N,N,N',N'-tetrakis(2-pyridylmethyl)ethylenediamine promotes the reaction [TNF protein promotes the reaction [Linoleic Acid results in increased activity of ANXA5 protein]]] (PMID 10617950)
- Linoleic Acid promotes the reaction [TNF protein results in increased activity of CASP3 protein] (PMID 10617950)
- N,N,N',N'-tetrakis(2-pyridylmethyl)ethylenediamine promotes the reaction [Linoleic Acid promotes the reaction [TNF protein results in increased activity of CASP3 protein]] (PMID 10617950)
- N,N,N',N'-tetrakis(2-pyridylmethyl)ethylenediamine promotes the reaction [Linoleic Acid results in increased activity of CASP3 protein] (PMID 10617950)
- N,N,N',N'-tetrakis(2-pyridylmethyl)ethylenediamine promotes the reaction [TNF protein promotes the reaction [Linoleic Acid results in increased activity of CASP3 protein]] (PMID 10617950)
- TNF protein promotes the reaction [Linoleic Acid results in increased activity of CASP3 protein] (PMID 10617950)
- Zinc Acetate inhibits the reaction [Linoleic Acid results in increased activity of CASP3 protein] (PMID 10617950)
- Zinc Acetate inhibits the reaction [N,N,N',N'-tetrakis(2-pyridylmethyl)ethylenediamine promotes the reaction [Linoleic Acid promotes the reaction [TNF protein results in increased activity of CASP3 protein]]] (PMID 10617950)
- Zinc Acetate inhibits the reaction [N,N,N',N'-tetrakis(2-pyridylmethyl)ethylenediamine promotes the reaction [Linoleic Acid results in increased activity of CASP3 protein]] (PMID 10617950)
- Zinc Acetate promotes the reaction [N,N,N',N'-tetrakis(2-pyridylmethyl)ethylenediamine promotes the reaction [TNF protein promotes the reaction [Linoleic Acid results in increased activity of CASP3 protein]]] (PMID 10617950)
- 2,4-thiazolidinedione inhibits the reaction [Linoleic Acid results in increased expression of IL6 protein] (PMID 14519784)
- PPARG protein promotes the reaction [Linoleic Acid results in increased expression of IL6 protein] (PMID 14519784)
- Quercetin inhibits the reaction [Linoleic Acid results in increased expression of IL6 mRNA] (PMID 15051824)
- PPARG protein promotes the reaction [Linoleic Acid results in increased activity of RELA protein] (PMID 14519784)
- Quercetin inhibits the reaction [Linoleic Acid results in increased activity of PPARG protein] (PMID 15051824)
- Vitamin E inhibits the reaction [Linoleic Acid results in increased activity of PPARG protein] (PMID 15051824)
- Linoleic Acid promotes the reaction [[Polychlorinated Biphenyls results in increased activity of PTGS2 protein] which results in increased chemical synthesis of Dinoprostone] (PMID 18155686)
- Linoleic Acid promotes the reaction [Polychlorinated Biphenyls results in increased expression of PTGS2 mRNA] (PMID 18155686)
- Linoleic Acid promotes the reaction [Polychlorinated Biphenyls results in increased expression of PTGS2 protein] (PMID 18155686)
- Polychlorinated Biphenyls promotes the reaction [[Linoleic Acid results in increased activity of PTGS2 protein] which results in increased chemical synthesis of Dinoprostone] (PMID 18155686)
- prolinedithiocarbamate inhibits the reaction [[Linoleic Acid co-treated with Polychlorinated Biphenyls] results in increased expression of PTGS2 mRNA] (PMID 18155686)
- prolinedithiocarbamate inhibits the reaction [Linoleic Acid results in increased expression of PTGS2 mRNA] (PMID 18155686)
- 2,4-thiazolidinedione inhibits the reaction [Linoleic Acid results in increased activity of RELA protein] (PMID 14519784)
- [Linoleic Acid co-treated with Polychlorinated Biphenyls] results in increased expression of VCAM1 protein (PMID 18155686)
- Linoleic Acid promotes the reaction [Polychlorinated Biphenyls results in increased expression of VCAM1 mRNA] (PMID 18155686)
- prolinedithiocarbamate inhibits the reaction [Linoleic Acid results in increased expression of VCAM1 mRNA] (PMID 18155686)
- Quercetin inhibits the reaction [Linoleic Acid results in increased expression of VCAM1 mRNA] (PMID 15051824)

Effects on cell and tissue processes:
- [deoxynivalenol affects fatty acid metabolic process] which affects the abundance of Linoleic Acid, in Jejunum, Enterocytes, Cell Line (PMID 37257635)
- [Dietary Fats affects long-chain fatty acid metabolic process] which results in decreased abundance of Linoleic Acid, in Colon (PMID 31360149)
- [Dietary Fats affects long-chain fatty acid metabolic process] which results in increased abundance of Linoleic Acid, in Ileum (PMID 31360149)
- [Dietary Fats affects long-chain fatty acid metabolic process] which results in increased abundance of Linoleic Acid, in Cecum (PMID 31360149)
- Dietary Fats inhibits the reaction [[Sodium Glutamate affects long-chain fatty acid metabolic process] which results in increased abundance of Linoleic Acid], in Cecum (PMID 31360149)
- Dietary Fats inhibits the reaction [[Sodium Glutamate affects long-chain fatty acid metabolic process] which results in increased abundance of Linoleic Acid], in Colon (PMID 31360149)
- Dietary Fats promotes the reaction [[Sodium Glutamate affects long-chain fatty acid metabolic process] which results in decreased abundance of Linoleic Acid], in Ileum (PMID 31360149)
- [Sodium Glutamate affects long-chain fatty acid metabolic process] which results in decreased abundance of Linoleic Acid, in Ileum (PMID 31360149)
- [Sodium Glutamate affects long-chain fatty acid metabolic process] which results in increased abundance of Linoleic Acid, in Cecum (PMID 31360149)
- [Sodium Glutamate affects long-chain fatty acid metabolic process] which results in increased abundance of Linoleic Acid, in Colon (PMID 31360149)
- Sodium Glutamate inhibits the reaction [[Dietary Fats affects long-chain fatty acid metabolic process] which results in increased abundance of Linoleic Acid], in Ileum (PMID 31360149)
- Sodium Glutamate inhibits the reaction [[Dietary Fats affects long-chain fatty acid metabolic process] which results in increased abundance of Linoleic Acid], in Cecum (PMID 31360149)
- Sodium Glutamate promotes the reaction [[Dietary Fats affects long-chain fatty acid metabolic process] which results in decreased abundance of Linoleic Acid], in Colon (PMID 31360149)
- [Bungarotoxins affects metabolic process] which results in increased abundance of Linoleic Acid, in Serum (PMID 34343594)
